Pathway: L-leucine biosynthesis
Organism: Leuconostoc citreum (strain KM20)

Class: Amino-acid biosynthesis

Sub-pathway: L-leucine from 3-methyl-2-oxobutanoate
Step 2 of 4: 3-isopropylmalate dehydratase large subunit, gene leuC (LCK_01490), UniProt B1MVR0, EC 4.2.1.33
  (2R,3S)-3-isopropylmalate = (2S)-2-isopropylmalate [RHEA:32287]
  Cofactors: [4Fe-4S] cluster
  Evidence for the pathway: by sequence model
Step 2 of 4: 3-isopropylmalate dehydratase small subunit, gene leuD (LCK_01489), UniProt B1MVQ9, EC 4.2.1.33
  (2R,3S)-3-isopropylmalate = (2S)-2-isopropylmalate [RHEA:32287]
  Function: Catalyzes the isomerization between 2-isopropylmalate and 3-isopropylmalate, via the formation of 2-isopropylmaleate.
  Evidence for the pathway: by sequence model
